N-(2,3-Dihydroxybenzoyl)-L-serine
KEGG compound C04204
Also called: 2,3-Dihydroxy-N-benzoyl-L-serine; 2,3-Dihydroxybenzoylserine

## Properties
* Formula: C10H11NO6
* Exact mass: 241.0586
* Mol weight: 241.20

## Cross-references
* CAS: 7724-78-9
* PubChem: 6877
* ChEBI: 17455
* PDB-CCD: DBS[PDBj]
* J-GLOBAL: J647.927H
